phthalate degradation (aerobic) (MetaCyc pathway; reactions matched in BKMS-react)

-  (EC 1.14.12): Phthalate + Oxygen + NADH + H+ <=> Phthalate 3,4-cis-dihydrodiol + NAD+
   note: phthalate 3,4-dioxygenase; natural substrates
   ids: KEGG R09227; MetaCyc RXN-11679
-  (EC 1.3.1): Phthalate 3,4-cis-dihydrodiol + NAD+ <=> 3,4-Dihydroxyphthalate + NADH + H+
   note: cis-3,4-dihydroxy-3,4-dihydrophthalate dehydrogenase; natural substrates
   ids: KEGG R09228; MetaCyc RXN5F9-56
- 3,4-dihydroxyphthalate decarboxylase (EC 4.1.1.69): 3,4-dihydroxyphthalate = 3,4-dihydroxybenzoate + CO2
   note: natural substrates
   ids: KEGG R01634; MetaCyc 34-DIHYDROXYPHTHALATE-DECARBOXYLASE-RXN; BRENDA BR3362
Gene names in square brackets are Swiss-Prot proteins with that EC number.